D-arabinitol dehydrogenase (NADP+)
KEGG ortholog K17818
Symbol: ARD1
EC: 1.1.1.287

[Reactions catalysed]
* D-Arabitol + NADP+ <=> D-Xylulose + NADPH + H+ (R07143)
* D-Arabitol + NADP+ <=> D-Ribulose + NADPH + H+ (R07144)

[Pathways]
* Pentose and glucuronate interconversions (map00040)
* Metabolic pathways (map01100)

[Functional classification]
* Enzymes > 1. Oxidoreductases > 1.1  Acting on the CH-OH group of donors > 1.1.1  With NAD+ or NADP+ as acceptor > 1.1.1.287  D-arabinitol dehydrogenase (NADP+)

[Cross-references]
* GO: 0033709 0052677

[References]
* Link T et al. Characterization of a novel NADP(+)-dependent D-arabitol dehydrogenase from the plant pathogen Uromyces fabae. Biochem J 389:289-95 (2005) doi:10.1042/BJ20050301
